Transferases; Acyltransferases; Transferring groups other than amino-acyl groups
Rhea reaction RHEA:79091

Enzyme classification: EC 2.3.1.337, Transferases; Acyltransferases; Transferring groups other than amino-acyl groups
Equation: an L-alpha-amino acid + taurocholate = an N-choloyl-L-alpha-amino acid + taurine
Participants:
- an L-alpha-amino acid [L-α-amino acid zwitterion]: CHEBI:59869; formula C2H4NO2R, charge 0; SMILES *[C@H]([NH3+])C(=O)[O-]
- taurocholate: CHEBI:36257; formula C26H44NO7S, charge -1; SMILES C[C@H](CCC(=O)NCCS(=O)(=O)[O-])[C@H]1CC[C@H]2[C@@H]3[C@H](O)C[C@@H]4C[C@H](O)CC[C@]4(C)[C@H]3C[C@H](O)[C@]12C
- an N-choloyl-L-alpha-amino acid [N-choloyl-L-α-amino acid anion]: CHEBI:229709; formula C26H41NO6R, charge -1; SMILES [1*][C@H](NC(=O)CC[C@@H](C)[C@H]1CC[C@H]2[C@@H]3[C@H](O)C[C@@H]4C[C@H](O)CC[C@]4(C)[C@H]3C[C@H](O)[C@]12C)C(=O)[O-]
- taurine [taurine zwitterion]: CHEBI:507393; formula C2H7NO3S, charge 0; SMILES [NH3+]CCS(=O)(=O)[O-]
Reaction SMILES (left to right): *[C@H]([NH3+])C(=O)[O-].[H][C@@]12C[C@H](O)CC[C@]1(C)[C@@]1([H])C[C@H](O)[C@@]3(C)[C@@]([H])(CC[C@]3([H])[C@H](C)CCC(=O)NCCS(=O)(=O)[O-])[C@]1([H])[C@H](O)C2>>[1*][C@H](NC(=O)CC[C@@H](C)[C@@]1([H])CC[C@@]2([H])[C@]3([H])[C@H](O)C[C@]4([H])C[C@H](O)CC[C@]4(C)[C@@]3([H])C[C@H](O)[C@@]21C)C(=O)[O-].[NH3+]CCS(=O)(=O)[O-]
Status: approved, chemically balanced.
General form of 5 reaction(s):
- taurocholate + L-histidine = L-histidocholate + taurine (RHEA:79103)
- taurocholate + L-arginine = L-arginocholate + taurine (RHEA:79115)
- taurocholate + L-phenylalanine = L-phenylalanocholate + taurine (RHEA:79127)
- taurocholate + L-alanine = L-alanocholate + taurine (RHEA:79135)
- taurocholate + L-serine = L-serocholate + taurine (RHEA:79143)

Enzymes curated in Swiss-Prot (5 proteins, 5 organisms):
- Bifidobacterium longum subsp. longum (strain ATCC 15707 / DSM 20219 / JCM 1217 / NCTC 11818 / E194b): bsh, Bile salt hydrolase/transferase (P0DXD2; physiological direction left-to-right; experimental; PMID:38326609)
- Clostridium perfringens (strain 13 / Type A): cbh, Bile salt hydrolase/transferase (P54965; physiological direction left-to-right; experimental; PMID:38326608)
- Bifidobacterium animalis subsp. lactis (strain AD011): bsh, Bile salt hydrolase/transferase (B8DUI5; physiological direction left-to-right; by similarity)
- Bifidobacterium longum: bsh, Bile salt hydrolase/transferase (Q9KK62; physiological direction left-to-right; by similarity)
- Lactiplantibacillus plantarum (strain ATCC BAA-793 / NCIMB 8826 / WCFS1) (Lactobacillus plantarum): cbh, Bile salt hydrolase/transferase (Q06115; physiological direction left-to-right; by similarity)

Literature: PMID:38326608, PMID:38326609
